# NMA111, Nma111p (Saccharomyces cerevisiae S288c)

Lipid-related gene in the LIPID MAPS Proteome Database (LMP007027). Gene ID 855600. UniProt P53920.

Synonyms: YNM3
Alternate names: Nma111p
EC Number: 3.4.21.-
Function: Nuclear serine protease which mediates apoptosis through proteolysis of the apoptotic inhibitor BIR1. {ECO:0000269 PubMed:14645503, ECO:0000269 PubMed:14657274, ECO:0000269 PubMed:16608876}.
Similarity: Belongs to the peptidase S1C family. {ECO:0000305}.
Similarity: Contains 2 PDZ (DHR) domains. {ECO:0000305}.
Subcellular Location: Nucleus {ECO:0000269 PubMed:14562095, ECO:0000269 PubMed:14657274}.
Subunit: Interacts with BIR1. {ECO:0000269 PubMed:16608876}.
GO function: serine-type endopeptidase activity (IEA); serine-type peptidase activity (IDA)
GO process: apoptotic process (IMP); cellular lipid metabolic process (IMP); cellular response to heat (IMP); protein catabolic process (IMP)
GO component: nucleus (IDA)
Domains: PDZ domain; PDZ-like domain; Peptidase S1C; Trypsin-like cysteine/serine peptidase domain